OR4X1 (olfactory receptor, family 4, subfamily X, member 1)
Signalling relations curated in SPIKE. Organism: Homo sapiens.

Member of: Olfactory receptors-F4 (family)